Eif4e: innate immunity interactions
Curated in InnateDB. Organism: Mus musculus.

EIF4ENIF1 interacts with Eif4e (physical association). anti tag coimmunoprecipitation, epithelial cell, cervical cancer cell line, PMID 10856257
EIF4G1 interacts with Eif4e (physical association). classical fluorescence spectroscopy, PMID 12054859; anti tag coimmunoprecipitation, kidney cell line, PMID 9878069; affinity chromatography technology, PMID 12149653
EIF4G2 interacts with Eif4e (physical association). classical fluorescence spectroscopy, PMID 12054859; x-ray crystallography, PMID 10394359
Eif3b interacts with Eif4e (physical association). coimmunoprecipitation, fibroblast, PMID 16541103; anti bait coimmunoprecipitation, PMID 16541103
Eif4e interacts with EIF4EBP1 (physical association). classical fluorescence spectroscopy, PMID 12054859; x-ray crystallography, PMID 10394359; affinity chromatography technology, PMID 17510058
Eif4e interacts with Eif4g1 (physical association). anti tag coimmunoprecipitation, PMID 16541103; coimmunoprecipitation, fibroblast, embryonic fibroblast cell line, PMID 9211946; affinity chromatography technology, skeletal muscle myoblast, myoblast cell line, PMID 15845920; affinity chromatography technology, embryonic fibroblast cell line, PMID 17689282; affinity chromatography technology, PMID 16541103; anti bait coimmunoprecipitation, PMID 16541103; anti bait coimmunoprecipitation, PMID 23263185
Eif4ebp1 interacts with Eif4e (physical association). coimmunoprecipitation, skeletal muscle myoblast, myoblast cell line, PMID 16760336; two hybrid, PMID 15094042; affinity chromatography technology, erythroleukemia cell, PMID 16990847; affinity chromatography technology, skeletal muscle myoblast, myoblast cell line, PMID 16702305; anti tag coimmunoprecipitation, macrophage, spleen, PMID 16166632; far western blotting, fibroblast, embryonic fibroblast cell line, PMID 8599949; affinity chromatography technology, fibroblast, embryonic fibroblast cell line, PMID 9211946; affinity chromatography technology, skeletal muscle myoblast, myoblast cell line, PMID 15845920; affinity chromatography technology, embryonic fibroblast cell line, PMID 17689282; pull down, PMID 19209957; pull down, PMID 18955708
Eif4ebp2 interacts with Eif4e (physical association). anti bait coimmunoprecipitation, fibroblast, PMID 8939971; affinity chromatography technology, embryonic fibroblast cell line, PMID 17689282; anti bait coimmunoprecipitation, PMID 23263185
Eif4enif1 interacts with Eif4e (physical association). affinity chromatography technology, embryonic fibroblast cell line, PMID 17689282
Eif4g1 physically interacts with Eif4e (physical interaction). coimmunoprecipitation, fibroblast, PMID 16541103
MKNK1 interacts with Eif4e (physical association). anti tag coimmunoprecipitation, kidney cell line, PMID 9878069
Mknk1 interacts with Eif4e (physical association). affinity chromatography technology, embryonic fibroblast cell line, PMID 17689282
Myc interacts with Eif4e (physical association; Eif4e dna). chromatin immunoprecipitation assay, fibroblast, embryo, PMID 21187408